One lipid class (a kind of Glycerophospholipids), from SwissLipids.
SMILES: [NH3+][C@@H](COP([O-])(=O)OCC(CO[*])O[*])C([O-])=O

Name of this entry: Glycerophosphoserines.